A biosynthetic gene cluster
Organism: Candidatus Streptomyces philanthi bv. triangulum (NCBI taxon 371632)
Biosynthetic class: PKS
Locus: KX098584.1
Annotation: completeness unknown, quality questionable.

Genes, in cluster order
- pieR (CSP_7469, ARV85759.1): PieR transcriptional regulator. predicted role: regulatory
- pieA1 (CSP_7468, ARV85760.1): PieA1 type I PKS. predicted role: biosynthetic; domain order PKS_AT - PKS_PP - PKS_KS(Modular-KS) - PKS_AT - PKS_DH - PKS_KR - PKS_PP - PKS_Docking_Cterm
- pieA2 (CSP_7467, ARV85761.1): PieA2 type I PKS. predicted role: biosynthetic; domain order PKS_KS(Modular-KS) - PKS_AT - PKS_KR - ACP - PKS_KS(Modular-KS) - PKS_AT - PKS_DH - PKS_KR - ACP - PKS_Docking_Cterm
- pieA3 (CSP_7466, ARV85762.1): PieA3 type I PKS. predicted role: biosynthetic; domain order PKS_Docking_Nterm - PKS_KS(Modular-KS) - PKS_DH - PKS_KR - PKS_PP - PKS_Docking_Cterm
- pieA4 (CSP_7464, ARV85763.1): PieA4 type I PKS. predicted role: biosynthetic; domain order PKS_KS(Modular-KS) - PKS_AT - PKS_DH - PKS_ER - PKS_KR - PKS_PP - PKS_Docking_Cterm
- pieA5 (CSP_7463, ARV85764.1): PieA5 type I PKS. predicted role: biosynthetic; domain order PKS_KS(Modular-KS) - PKS_AT - PKS_DH - PKS_KR - PKS_PP - PKS_Docking_Cterm
- pieA6 (CSP_7462, ARV85765.1): PieA6 type I PKS. predicted role: biosynthetic; domain order PKS_Docking_Nterm - PKS_KS(Modular-KS) - PKS_AT - ACP - PKS_KS(Modular-KS) - PKS_AT - PKS_PP - Thioesterase
- pieB1 (CSP_7461, ARV85766.1): methyltransferase
- pieC (CSP_7460, ARV85767.1): polyketide cyclase/dehydrotase. domain order Polyketide_cyc2
- pieD (CSP_7459, ARV85768.1): asparagine synthase-like protein. predicted role: biosynthetic, additional; domains GATase_7, Asn_synthase
- pieB2 (CSP_7458, ARV85769.1): methyltransferase. predicted role: biosynthetic, additional; domain order oMT
- pieE (CSP_7457, ARV85770.1): FAD-binding monooxygenase. predicted role: biosynthetic, additional

References: PMID 29444867

This cluster makes piericidin A1 (MIBiG BGC0001742).

Compounds
- piericidin A1: C25H37NO4, 415.2723 Da; SMILES OC1=C(C)C(C/C=C(C)/C/C=C/C(C)=C/[C@@H](C)[C@H](/C(C)=C/C)O)=NC(OC)=C1OC; bioactivity: inhibitor